A human signalling or metabolic network element (an asterisk marks a variant)

[Definition]
MCIDAS -| GMNN -| CDT1

[Steps]
1) MCIDAS inhibits GMNN.
2) GMNN inhibits CDT1.

[Genes]
  MCIDAS; multiciliate differentiation and DNA synthesis associated cell cycle protein (GeneID 345643)
  GMNN; geminin DNA replication inhibitor (GeneID 51053)
  CDT1; chromatin licensing and DNA replication factor 1 (GeneID 81620)

This network is Cdt1 downregulation.
KEGG network element N01469, Homo sapiens
Type: Reference

[Network maps]
  DNA replication (nt06509)

[References]
  Caillat C et al. The Geminin and Idas coiled coils preferentially form a heterodimer that inhibits Geminin function in DNA replication licensing. J Biol Chem 288:31624-34 (2013) doi:10.1074/jbc.M113.491928
  Pefani DE et al. Idas, a novel phylogenetically conserved geminin-related protein, binds to geminin and is required for cell cycle progression. J Biol Chem 286:23234-46 (2011) doi:10.1074/jbc.M110.207688
